Exosomes can regenerate stem cell phenotypes and convert them to CSCs by regulating the Notch pathway
Exosomes Regulate the Transformation of Cancer Cells in Cancer Stem Cell Homeostasis. Jiasheng Xu, et al. Stem Cells Int. 2018;2018:4837370. PMC6174755, F4
